Organism: Homo sapiens
Source: CORUM
Cell line: HeLa cells
Purification: coimmunoprecipitation
Reference: PMID 29743530

Subunits (2):
- PPP1R13L (protein phosphatase 1 regulatory subunit 13 like): RelA-associated inhibitor
- CEP55 (centrosomal protein 55): Centrosomal protein of 55 kDa

Complex: PPP1R13L-CEP55 complex
Functions: cytokinesis
